# VEZF1 (vascular endothelial zinc finger 1)

Organism: Homo sapiens
Source: CollecTRI2
Regulator class: DNA-binding transcription factor
Content: signed links from curated resources and from text mining of abstracts (ExTRI2); counts in brackets are statements of an increase or a decrease

Activated targets (9):
- SLC6A3 (solute carrier family 6 member 3): ExTRI2; PMID 14706637
- EDN1 (endothelin 1): ExTRI2, GOA, SIGNOR, NTNU Curated (10 up, 0 down); PMID 11504723, 14966113, 18201727, 36657711
- NOS2 (nitric oxide synthase 2): ExTRI2; PMID 25599862
- APP (amyloid beta precursor protein): ExTRI2; PMID 17908047
- FLT1 (fms related receptor tyrosine kinase 1): ExTRI2; PMID 36923254
- RHOB (ras homolog family member B): ExTRI2; PMID 24280686
- MYH7 (myosin heavy chain 7): ExTRI2; PMID 36657711
- STMN1 (stathmin 1): ExTRI2; PMID 15031128
- PAQR4 (progestin and adipoQ receptor family member 4): ExTRI2; PMID 36241701

Repressed targets (4):
- VASH1 (vasohibin 1): ExTRI2; PMID 33231681
- IGF2 (insulin like growth factor 2): ExTRI2; PMID 20838620
- IL3 (interleukin 3): ExTRI2, TRRUST, CytReg (4 up, 1 down); PMID 8035792, 9865462, 9986727
- CITED2 (Cbp/p300 interacting transactivator with ED-rich tail 2): ExTRI2, SIGNOR (0 up, 5 down); PMID 29794136

Targets with no sign in the literature, given a positive sign by the database's default rules (5):
- TRBV20OR9-2 (T cell receptor beta variable 20/OR9-2 (non-functional)): ExTRI2; PMID 10216098
- ALOX5 (arachidonate 5-lipoxygenase): ExTRI2; PMID 32096311
- DNMT3B (DNA methyltransferase 3 beta): ExTRI2; PMID 18676812, 22308494
- TRBC1 (T cell receptor beta constant 1): ExTRI2; PMID 22287717
- APRT (adenine phosphoribosyltransferase): ExTRI2; PMID 20062523
